# 16alpha,22,26-Trihydroxycholesterol <=> Tomatidine
KEGG reaction R08507

[Equation]
16alpha,22,26-Trihydroxycholesterol <=> Tomatidine

[Compounds]
  Tomatidine (C10826, C27H45NO2)
  16alpha,22,26-Trihydroxycholesterol (C22448, C27H46O4)

[Pathways]
  Biosynthesis of various alkaloids (map00996)

[Comment]
  unclear reaction
  multi-step reaction
  incomplete reaction
